One subsystem of iSbBS512_1146, a genome-scale metabolic model of Shigella boydii CDC 3083-94: 8 reactions and 4 genes.

- R1 glucosyl inner core oligosaccharide lipid A with laurate + UDPglucose => R1 glucosyl glucosyl inner core oligosaccharide lipid A with laurate + H+ + UDP in the cytosol. Glucosyltransferase I LPS R1 core synthesis, encoded by SbBS512_E4050.
- R1 glucosyl glucosyl glucosyl inner core oligosaccharide lipid A with laurate + UDPgalactose => R1 galactosyl glucosyl glucosyl glucosyl inner core oligosaccharide lipid A with laurate + H+ + UDP in the cytosol. Galactosyltransferase I  LPS R1 core synthesis, encoded by rfaJ2.
- R1 galactosyl glucosyl glucosyl glucosyl inner core oligosaccharide lipid A with laurate + UDPgalactose => Core oligosaccharide lipid A with laurate + H+ + UDP in the cytosol. Galactosyltransferase II  LPS R1 core synthesis, encoded by waaW.
- ATP + Heptosyl phospho heptosyl heptosyl kdo2 lipidA with laurate => ADP + H+ + R1 inner core oligosaccharide lipid A E coli with laurate in the cytosol. LPS heptose kinase II  LPS core synthesis, encoded by rfaY.
- R1 glucosyl inner core oligosaccharide lipid A + UDPglucose => R1 glucosyl glucosyl inner core oligosaccharide lipid A + H+ + UDP in the cytosol. Glucosyltransferase I LPS R1 core synthesis, encoded by SbBS512_E4050.
- ATP + Heptosyl-phospho-heptosyl-heptosyl-kdo2-lipidA => ADP + H+ + R1 inner core oligosaccharide lipid A E coli in the cytosol. LPS heptose kinase II  LPS core synthesis, encoded by rfaY.
- R1 glucosyl glucosyl glucosyl inner core oligosaccharide lipid A + UDPgalactose => R1 galactosyl glucosyl glucosyl glucosyl inner core oligosaccharide lipid A + H+ + UDP in the cytosol. Galactosyltransferase I  LPS R1 core synthesis, encoded by rfaJ2.
- R1 galactosyl glucosyl glucosyl glucosyl inner core oligosaccharide lipid A + UDPgalactose => Core oligosaccharide lipid A + H+ + UDP in the cytosol. Galactosyltransferase II  LPS R1 core synthesis, encoded by waaW.

Subsystem: Lipopolysaccharide Biosynthesis,  Recycling